L-glutamine biosynthesis I

Organism: Saccharomyces cerevisiae S288C
Source: YeastPathways SGD 22.5

Identifier: GLNSYN-PWY
Synonyms: L-glutamine - L-glutamate pathway
Pathway class: Ammonia Assimilation; L-glutamine Biosynthesis
Linked pathways: L-glutamate -> glutamate biosynthesis from ammonia; L-glutamine -> L-glutamate biosynthesis IV

Reaction steps:
1. ammonium + L-glutamate + ATP => H+ + L-glutamine + ADP + phosphate (EC 6.3.1.2; GLUTAMINESYN-RXN)
   enzyme: glutamine synthetase, encoded by GLN1 (YPR035W); Km L-glutamate 6300 µM, ATP 1300 µM; evidence: experimental, PMID 6129248

Genes (1): GLN1
